Pathway figure: Endoplasmic reticulum (ER) stress-mediated extracellular vesicle (EV) release and Grp78 (glucose-regulated protein, 78 kDa) deposition in the ECM (extracellular matrix) promote vascular smooth muscle cell (VSMC) calcification
Paper: Endoplasmic Reticulum Stress Mediates Vascular Smooth Muscle Cell Calcification via Increased Release of Grp78 (Glucose-Regulated Protein, 78 kDa)-Loaded Extracellular Vesicles. Malgorzata Furmanik, et al. Arterioscler Thromb Vasc Biol. 2021 Feb;41(2):898-914. PMC7837691, Figure 7
Text mining of the figure suggests these Homo sapiens genes: HSPA5, EIF2AK3, EIF2A, ATF4

Caption: Endoplasmic reticulum (ER) stress-mediated extracellular vesicle (EV) release and Grp78 (glucose-regulated protein, 78 kDa) deposition in the ECM (extracellular matrix) promote vascular smooth muscle cell (VSMC) calcification. ER stress induces loading of Grp78 into EVs. Warfarin induces the PERK (PKR [protein kinase RNA]-like ER kinase)-ATF (activating transcription factor) 4 branch of the unfolded protein response, which via this pathway increases EV release. Increased EV release and the presence of Grp78 lead to VSMC calcification eIF2α indicates eukaryotic translation initiation factor 2α.
